Reactions recorded in ECMDB (Escherichia coli K-12 MG1655)

Acetaldehyde + CoA + NAD => Acetyl-CoA + NADH (PMID 22102590)
Water + two disacharide linked murein units, pentapeptide crosslinked tetrapeptide (A2pm->D-ala) (middle of chain) => two linked disacharide pentapeptide and tetrapeptide murein units (uncrosslinked, middle of chain) (PMID 21988831)
Isocitric acid => Succinic acid + Glyoxylic acid (PMID 22102590)
Adenosine triphosphate + [isocitrate dehydrogenase (NADP(+))] => ADP + [isocitrate dehydrogenase (NADP(+))] phosphate (PMID 22102590)
Adenosine triphosphate + Acetic acid => ADP + Acetylphosphate (PMID 22102590)
Adenosine triphosphate + Propionic acid => ADP + Propanoyl phosphate (PMID 22102590)
(2S,3R)-3-hydroxybutane-1,2,3-tricarboxylate => Cis-2-Methylaconitate + Water (PMID 22102590)
Holo-[acyl-carrier-protein] + Water => Pantetheine 4'-phosphate + apo-[acyl-carrier-protein] (PMID 22102590)
CoA-(4'-phosphopantetheine) + apo-[acyl-carrier-protein] => Adenosine 3',5'-diphosphate + holo-[acyl-carrier-protein] (PMID 22102590)
CoA + [protein-X] => Adenosine 3',5'-diphosphate + phosphopantetheinyl-[protein-X] (PMID 22102590)
Water + two disacharide linked murein units, tetrapeptide corsslinked tetrapeptide (A2pm->D-ala) (middle of chain) => two linked disacharide tetrapeptide murein units (uncrosslinked, middle of chain) (PMID 21988831)
Adenosine triphosphate + Acetic acid + CoA => Adenosine monophosphate + Pyrophosphate + Acetyl-CoA (PMID 22102590)
An acylphosphate + Water => a carboxylate + Inorganic phosphate (PMID 22102590)
An alcohol + NAD => an aldehyde or ketone + NADH (PMID 22102590)
Water + two disacharide linked murein units, tripeptide crosslinked tetrapeptide (A2pm->D-ala) (middle of chain) => two linked disacharide tetrapeptide and tripeptide murein units (uncrosslinked, middle of chain) (PMID 21988831)
Adenosine diphosphate ribose + Water => Adenosine monophosphate + D-Ribose-5-phosphate (PMID 22102590)
2 Guanosine triphosphate => 2 Pyrophosphate + Cyclic di-3',5'-guanylate (PMID 22102590)
Cyclic di-3',5'-guanylate + Water => 5'-phosphoguanylyl(3'->5')guanosine (PMID 22102590)
N-Acetyl-D-galactosamine 6-phosphate + Water => D-Galactosamine 6-phosphate + Acetic acid (PMID 22102590)
D-Galactosamine 6-phosphate + Water => D-Tagatose 6-phosphate + Ammonia (PMID 22102590)
Alpha-D-glucose 1-phosphate + Water => D-Glucose + Inorganic phosphate (PMID 22102590)
L-Homoserine + NAD(P)(+) => L-Aspartate-semialdehyde + NAD(P)H (PMID 22102590)
D-Ribulose 5-phosphate <=> D-Arabinose 5-phosphate (PMID 22102590, 21988831)
Adenosine triphosphate + L-Aspartic acid => ADP + L-4-aspartyl phosphate (PMID 22102590)
L-Alanine + Oxoglutaric acid => Pyruvic acid + L-Glutamate (PMID 22102590)
Lactaldehyde + NAD + Water => L-Lactic acid + NADH (PMID 22102590)
Glycolaldehyde + NAD + Water => Glycolic acid + NADH (PMID 22102590)
Fructose 1,6-bisphosphate => Dihydroxyacetone phosphate + D-Glyceraldehyde 3-phosphate (PMID 22102590)
DNA-base-CH(3) + Oxoglutaric acid + Oxygen => DNA-base + Formaldehyde + Succinic acid + Carbon dioxide (PMID 22102590)
4-Hydroxy-2-oxoglutaric acid => Pyruvic acid + Glyoxylic acid (PMID 22102590)
(S)-Ureidoglycolic acid + Water => Glyoxylic acid + 2 Ammonia + Carbon dioxide (PMID 22102590)
(S)-Ureidoglycolic acid + NAD(P)(+) => Oxalureate + NAD(P)H (PMID 22102590)
Adenosine triphosphate + Water + monosaccharide(Out) => ADP + Inorganic phosphate + monosaccharide(In) (PMID 22102590)
Adenosine triphosphate + D-Allose => ADP + D-Allose 6-phosphate (PMID 22102590)
RCH(2)NH(2) + Water + Oxygen => RCHO + Ammonia + Hydrogen peroxide (PMID 22102590)
Phenylethylamine + Water + Oxygen => Phenylacetaldehyde + Ammonia + Hydrogen peroxide (PMID 22102590)
A beta-lactam + Water => a substituted beta-amino acid (PMID 22102590)
Adenosine triphosphate + 1,6-Anhydro-N-acetyl-beta-muramate + Water => ADP + N-Acetylmuramic acid 6-phosphate (PMID 22102590)
A phosphate monoester + Water => an alcohol + Inorganic phosphate (PMID 22102590)
Adenosine monophosphate + Pyrophosphate => Adenine + Phosphoribosyl pyrophosphate (PMID 22102590)
Adenosine triphosphate + L(or D)-ribulose => ADP + L(or D)-ribulose 5-phosphate (PMID 22102590)
Adenosine triphosphate + protein L-histidine => ADP + protein N-phospho-L-histidine (PMID 22102590)
Adenosine triphosphate + Ammonia + Carbon dioxide => ADP + Carbamoylphosphate (PMID 22102590)
N-substituted aminoacyl-tRNA + Water => N-substituted amino acid + tRNA (PMID 22102590)
Acetyl-CoA + L-Glutamate => CoA + N-acetyl-L-glutamate (PMID 22102590)
Adenosine triphosphate + N-acetyl-L-glutamate => ADP + N-Acetyl-L-glutamyl 5-phosphate (PMID 22102590)
N-Acetyl-L-glutamate 5-semialdehyde + NADP + Inorganic phosphate => N-Acetyl-L-glutamyl 5-phosphate + NADPH (PMID 22102590)
N-Acetylornithine + Oxoglutaric acid => N-Acetyl-L-glutamate 5-semialdehyde + L-Glutamate (PMID 22102590)
N-succinyl-L-2,6-diaminoheptanedioate + Oxoglutaric acid => N-Succinyl-2-amino-6-ketopimelate + L-Glutamate (PMID 22102590)
2-(N(omega)-L-arginino)succinate => Fumaric acid + L-Arginine (PMID 22102590)
UDP-Glucuronic acid + NAD => UDP-beta-L-Threo-pentapyranos-4-ulose + Carbon dioxide + NADH (PMID 22102590)
N10-Formyl-THF + 4-Amino-4-deoxy-L-arabinose => Tetrahydrofolic acid + UDP-4-Deoxy-4-formamido-beta-L-arabinose (PMID 22102590)
4-Amino-4-deoxy-L-arabinose + Oxoglutaric acid => UDP-beta-L-Threo-pentapyranos-4-ulose + DL-Glutamic acid (PMID 22102590)
UDP-4-Deoxy-4-formamido-beta-L-arabinose + di-trans,octa-cis-undecaprenyl phosphate => Uridine 5'-diphosphate + 4-deoxy-4-formamido-alpha-L-arabinose di-trans,octa-cis-undecaprenyl phosphate (PMID 22102590)
4-deoxy-4-formamido-beta-L-arabinose di-trans,poly-cis-undecaprenyl phosphate + Water => 4-amino-4-deoxy-alpha-L-arabinose di-trans,poly-cis-undecaprenyl phosphate + Formic acid (PMID 22102590)
4-Amino-4-deoxy-alpha-L-arabinopyranosyl di-trans,octa-cis-undecaprenyl phosphate + 2,3,2'3'-Tetrakis(beta-hydroxymyristoyl)-D-glucosaminyl-1,6-beta-D-glucosamine 1,4'-bisphosphate => lipid II(A) + di-trans,octa-cis-undecaprenyl phosphate (PMID 22102590)
Phosphoenolpyruvic acid + Shikimate 3-phosphate => Inorganic phosphate + 5-O-(1-Carboxyvinyl)-3-phosphoshikimate (PMID 22102590)
2-Dehydro-3-deoxy-D-arabino-heptonate 7-phosphate => 3-Dehydroquinate + Inorganic phosphate (PMID 22102590)
5-O-(1-Carboxyvinyl)-3-phosphoshikimate => Chorismate + Inorganic phosphate (PMID 22102590)
3-Dehydroquinate => 3-dehydroshikimate + Water (PMID 22102590)